Organism: Tolumonas auensis (strain DSM 9187 / NBRC 110442 / TA 4)

Member: GTP 3',8-cyclase, gene moaA (Tola_1760), UniProt C4LFK3, EC 4.1.99.22
  GTP + AH2 + S-adenosyl-L-methionine = (8S)-3',8-cyclo-7,8-dihydroguanosine 5'-triphosphate + 5'-deoxyadenosine + L-methionine + A + H(+) [RHEA:49576]
  Cofactors: [4Fe-4S] cluster
  Evidence for the pathway: by sequence model

Pathway: molybdopterin biosynthesis (cofactor biosynthesis) in Tolumonas auensis (strain DSM 9187 / NBRC 110442 / TA 4).
